Pathway: GDP-alpha-D-mannose biosynthesis
Organism: Eremothecium gossypii (strain ATCC 10895 / CBS 109.51 / FGSC 9923 / NRRL Y-1056) (Yeast) (Ashbya gossypii)

Class: Nucleotide-sugar biosynthesis

Sub-pathway: alpha-D-mannose 1-phosphate from D-fructose 6-phosphate
Step 1 of 2: Mannose-6-phosphate isomerase, gene PMI1 (ADR003C), UniProt Q75AB5, EC 5.3.1.8
  D-mannose 6-phosphate = D-fructose 6-phosphate [RHEA:12356]
  Cofactors: Zn(2+)
  Location: Cytoplasm

Sub-pathway: GDP-alpha-D-mannose from alpha-D-mannose 1-phosphate (GTP route)
Step 1 of 1: Mannose-1-phosphate guanyltransferase, gene MPG1 (AFR599W), UniProt Q752H4, EC 2.7.7.13
  alpha-D-mannose 1-phosphate + GTP + H(+) = GDP-alpha-D-mannose + diphosphate [RHEA:15229]
  Location: Cytoplasm
  Function: Involved in cell wall synthesis where it is required for glycosylation. Involved in cell cycle progression through cell-size checkpoint (By similarity).
